Spinal cord morphogenesis enabled by bmp3 Drer
Organism: Danio rerio
Type: Gene Ontology causal activity model
Gene products: bmp3

Activities:
1. activity of bmp3 [PMID 37285843]
   is causally upstream of or within notochord morphogenesis [PMID 37285843]